Gitoxin
KEGG compound C08866
Also called: Gitoxigenin 3-O-tridigitoxoside

Properties
- Formula: C41H64O14
- Exact mass: 780.4296
- Mol weight: 780.94

Classification
- Compounds with biological roles > Steroids > 23-Carbon atoms > Cardanolide derivatives
- Lipids > ST  Sterol lipids > ST01 Sterols > ST0112 Cardanolides and derivatives
- Phytochemical compounds > Terpenoids > Steroids > Cardanolide
- Glycosides > O-glycosides > Cardiac glycosides

Cross-references
- CAS: 4562-36-1
- PubChem: 11059
- LIPIDMAPS: LMST01120017
- KNApSAcK: C00003622
- NIKKAJI: J20.339D
